phantolid
Homo sapiens, Comparative Toxicogenomics Database, MeSH C033117

Interactions in context:
- phantolid binds to and results in decreased activity of AR protein (PMID 15537743, 17762842)
- phantolid binds to and results in increased activity of ESR1 protein (PMID 17762842)
- phantolid binds to and results in decreased activity of ESR2 protein (PMID 15537743)
- phantolid binds to and results in decreased activity of PGR protein (PMID 15537743)
